# (7Z,10Z,13Z,16Z,19Z)-Docosapentaenoyl-CoA
KEGG compound C16166

Properties
  Formula: C43H68N7O17P3S
  Exact mass: 1079.3605
  Mol weight: 1080.02

Reactions
  (7Z,10Z,13Z,16Z,19Z)-Docosapentaenoyl-CoA + H2O <=> CoA + (7Z,10Z,13Z,16Z,19Z)-Docosapentaenoic acid (R08189, EC 3.1.2.-)

Pathways
  Biosynthesis of unsaturated fatty acids (map01040)
  Fatty acid metabolism (map01212)

Classification
  Lipids > FA  Fatty acyls > FA07 Fatty esters > FA0705 Fatty acyl CoAs

Cross-references
  PubChem: 47205476
  ChEBI: 63541
  LIPIDMAPS: LMFA07050131
  J-GLOBAL: J2.798.479G
